# The Formate-Nitrite Transporter (FNT) Family (TC 1.A.16)

Transporter Classification Database family. Class 1: Channels/Pores; subclass 1.A: α-Type Channels. Superfamily: Major Intrinsic Protein (MIP) Superfamily.

FNT family members have been sequenced from Gram-negative and Gram-positive bacteria, archaea and yeast. The prokaryotic proteins of the FNT family probably function in the transport of the structurally related compounds, formate, nitrite and hydrosulfide. Formate, nitrite and hydrosulphide transporters respectively are clustered into two (FocA and FdhC), three (NirC-α, NirC-β and NirC-γ) and one (HSC) subfamilies, plus two (YfdC-α and Yfc-β) of unknown specificity (Mukherjee et al. 2017; see below). Certain positions in the two constriction regions and some residues facing the interior show subfamily-specific conservation. Anions, as such, seem not to traverse the FNT pore (Atkovska and Hub 2017). Instead, anion binding in the pore is energetically coupled to protonation of a centrally located histidine.The histidine can protonate the permeating anion, thereby enabling its release. Such a mechanism may facilitate both export and import of substrates, with or without proton co-transport (Atkovska and Hub 2017).

FNTs exhibit dual transport functionality: at neutral pH, electrogenic anion currents are detectable, whereas upon acidification, transport of the neutral, protonated monoacid predominates. Physiologically, FNT-mediated proton co-transport is vital when monocarboxylic acid products of energy metabolism, such as l-lactate, are released from the cell. Accordingly, Plasmodium falciparum malaria parasites can be killed by small-molecule inhibitors of PfFNT. The proton relay postulate suggests proton transfer from a highly conserved histidine centrally positioned in the transport path, but the dielectric slide mechanism assumes decreasing acidity of substrates entering the lipophilic vestibules and protonation via the bulk water. Helmstetter et al. 2019 defined the transport mechanism of the FNT from the amoebiasis parasite Entamoeba histolytica, EhFNT, and also showed that BtFdhC from Bacillus thuringiensis is a functional formate transporter. Both FNTs carry a nonprotonatable amide amino acid, asparagine or glutamine, respectively, at the central histidine position. Despite having a nonprotonatable residue, EhFNT displayed the same substrate selectivity for larger monocarboxylates including l-lactate. A low substrate affinity is typical for FNTs, and, proton motive force-dependent transport is observed for PfFNT harboring a central histidine. These results argue against a proton relay mechanism, indicating that substrate protonation must occur outside of the central histidine region, most likely in the vestibules (Helmstetter et al. 2019).

With the exception of the yeast protein (627 amino acyl residues), all members of the family are of about 250-300 residues in length and exhibit 6-8 putative transmembrane α-helical spanners (TMSs). In one case, that of the E. coli FocA protein, a 6 TMS topology has been established. The yeast protein has a similar apparent topology but has a large C-terminal hydrophilic extension of about 400 residues. Formate export and import by the aquaporin-like pentameric formate channel FocA of E. coli is governed by interaction with pyruvate formate-lyase, the enzyme that generates formate (Pinske and Sawers 2016).

The phylogenetic tree shows clustering according to function and organismal phylogeny. The putative formate efflux transporters (FocA) of bacteria associated with pyruvate-formate lyase (pfl) comprise cluster I; the putative formate uptake permeases (FdhC) of bacteria and archaea associated with formate dehydrogenase comprise cluster II; the nitrite uptake permeases (NirC) of bacteria comprise cluster III, and a yeast protein comprises cluster IV (see Mukherjee et al. 2017.

The energy coupling mechanisms for proteins of the FNT family have not been extensively characterized. HCO2- and NO2- uptakes are probably coupled to H+ symport. HCO2- efflux may be driven by the membrane potential by a uniport mechanism or by H+ antiport. FocA of E. coli catalyzes bidirectional formate transport and may function by a channel-type mechanism (Falke et al., 2010).

FocA homologues transports short-chain acids in bacteria, archaea, fungi, algae and certain eukaryotic parasites. Wang et al. (2009) reported the crystal structure of the E. coli FocA at 2.25 Å resolution. FocA forms a symmetric pentamer, with each protomer consisting of six TMSs. Despite a lack of sequence homology, the overall structure of the FocA protomer closely resembles that of aquaporin, indicating that FocA is a channel rather than a carrier. Structural analysis identified potentially important channel residues, defined the channel path and revealed two constriction sites. Unlike aquaporin, FocA is impermeable to water but allows the passage of formate.

FocA (2.A.44.1.1) may be able to switch its mode of operation from a passive export channel at high external pH to a secondary active formate/H+ importer at low pH. The crystal structure of Salmonella typhimurium FocA at pH 4.0 shows that this switch involves a major rearrangement of the amino termini of individual protomers in the pentameric channel (et al., 2011).The amino-terminal helices open or block transport in a concerted, cooperative action that indicates how FocA is gated in a pH-dependent way. Electrophysiological studies show that the protein acts as a specific formate channel at pH 7.0 and that it closes upon a shift of pH to 5.1.

Phylogenetic analysis of prokaryotic FNT sequences revealed eight different subgroups (Mukherjee et al. 2017). Formate, nitrite and hydrosulphide transporters respectively are clustered into two (FocA and FdhC), three (NirC-alpha, NirC-beta and NirC-gamma) and one (HSC) subfamilies plus two FNT subgroups (YfdC-alpha and YfdC-beta) with unassigned function. Structure-based sequence alignments of individual subfamily members revealed that certain positions in the two constriction regions and some residues facing the interior show subfamily-specific conservation (Mukherjee et al. 2017). Mutational widening of constrictions in a formate-nitrite/H+ transporter enables aquaporin-like water permeability and proton conductance (Schmidt and Beitz 2022).

Transmembrane transport of monocarboxylates is conferred by structurally diverse membrane proteins. Bader and Beitz 2020 described the pH dependence of lactic acid/lactate facilitation of an aquaporin (AQP9, TC# 1.A.8.9.14), a monocarboxylate transporter (MCT1, SLC16A1, TC# 2.A.1.13.1), and a formate-nitrite transporter (Plasmodium falciparum FNT, PfFNT, TC# 1.A.16.2.7) in the equilibrium transport state. FNTs exhibit a channel-like structure mimicking the aquaporin-fold, yet act as secondary active transporters. Bader and Beitz 2020 used radiolabeled lactate to monitor uptake via yeast-expressed AQP9, MCT1, and PfFNT for long enough time periods to reach the equilibrium state in which import and export rates are balanced. They confirmed that AQP9 behaved perfectly equilibrative for lactic acid, i.e., the neutral lactic acid molecule enters and passes the channel. MCT1, in turn, actively used the transmembrane proton gradient and acted as a lactate/H+ co-transporter. PfFNT behaved highly similar to the MCT in terms of transport properties, although it did not adhere to the classical alternating access transporter model. Instead, FNT appears to use the proton gradient to neutralize the lactate anion in the protein's vestibule to generate lactic acid in a place that traverses the central hydrophobic transport path. Thus, they proposed to include FNT-type proteins into a more generalized, function-based transporter definition (Bader and Beitz 2020).

The probable transport reactions catalyzed by different members of the FNT family are:

(1) RCO2- or NO2- (out) ⇌ RCO2- or NO2- (in)

(2) HCO2- (in) ⇌ HCO2- (out)

(3) HS- (out) ⇌ HS- (in)